FLO8 (SGD:S000000911)
Organism: Saccharomyces cerevisiae S288C
Type: Gene Ontology causal activity model

Annotated activities:
- FLO8 has DNA-binding transcription activator activity, RNA polymerase II-specific [PMID 10515942]
- FLO8 has RNA polymerase II cis-regulatory region sequence-specific DNA binding [PMID 12024012]
- FLO8 acts in positive regulation of transcription by RNA polymerase II (part of positive regulation of pseudohyphal growth) [PMID 12024012]
- FLO8 acts in positive regulation of transcription by RNA polymerase II (part of positive regulation of invasive growth in response to glucose limitation) [PMID 16568252]
- FLO8 acts in positive regulation of transcription by RNA polymerase II (part of positive regulation of flocculation) [PMID 16568252]
- FLO8 acts in positive regulation of cell adhesion involved in single-species biofilm formation [PMID 18202364]
- FLO8 acts in positive regulation of transcription by RNA polymerase II (part of positive regulation of starch catabolic process) [PMID 10591965]
Other statements:
- FLO8 (located in cytoplasm) [PMID 11914276]
- FLO8 (located in nucleus) [PMID 11914276]